A lipid-related gene of Mus musculus (LIPID MAPS Proteome Database).

Similarity: Belongs to the cytochrome P450 family.
GO function: heme binding (IEA); iron ion binding (IEA); monooxygenase activity (IEA); oxidoreductase activity, acting on paired donors, with incorporation or reduction of molecular oxygen (IEA)
GO process: leukotriene metabolic process (IEA)
Domains: Cytochrome P450; Cytochrome P450, E-class, group I; Cytochrome P450, conserved site

The entry described above is Cyp4f13, cytochrome P450, family 4, subfamily f, polypeptide 13 (Mus musculus).